Paraquat (part 8 of 8)
Rattus norvegicus, Comparative Toxicogenomics Database, MeSH D010269

- Febuxostat inhibits the reaction [Paraquat results in increased positive regulation of phosphatidylinositol 3-kinase signaling], in Lung (PMID 30726711)
- Paraquat results in increased positive regulation of phosphatidylinositol 3-kinase signaling, in Lung (PMID 30726711)
- Ascorbic Acid inhibits the reaction [Paraquat results in decreased positive regulation of proteasomal ubiquitin-dependent protein catabolic process], in PC12 Cells (PMID 26598004)
- Paraquat results in decreased positive regulation of proteasomal ubiquitin-dependent protein catabolic process, in PC12 Cells (PMID 26598004)
- Febuxostat inhibits the reaction [Paraquat results in increased positive regulation of protein kinase B signaling], in Lung (PMID 30726711)
- Paraquat results in increased positive regulation of protein kinase B signaling, in Lung (PMID 30726711)
- Anthocyanins inhibits the reaction [Paraquat results in increased positive regulation of reactive oxygen species biosynthetic process], in Alveolar Epithelial Cells, Cell Line (PMID 30403199)
- Cyclosporine inhibits the reaction [Paraquat results in increased positive regulation of reactive oxygen species biosynthetic process], in Cells (PMID 25947082)
- Dibucaine inhibits the reaction [Paraquat results in increased positive regulation of reactive oxygen species biosynthetic process], in Cells (PMID 25947082)
- diphenyleneiodonium inhibits the reaction [Paraquat results in increased positive regulation of reactive oxygen species biosynthetic process], in Cells (PMID 25947082)
- ginkgolide C inhibits the reaction [Paraquat results in increased positive regulation of reactive oxygen species biosynthetic process], in Lung, Pulmonary Alveoli, Cell Line (PMID 35707280)
- HDAC6 protein inhibits the reaction [Thalidomide inhibits the reaction [Paraquat results in increased positive regulation of reactive oxygen species biosynthetic process]], in Lung (PMID 33015978)
- MIR141 promotes the reaction [Thalidomide inhibits the reaction [Paraquat results in increased positive regulation of reactive oxygen species biosynthetic process]], in Lung (PMID 33015978)
- NFE2L2 promotes the reaction [ginkgolide C inhibits the reaction [Paraquat results in increased positive regulation of reactive oxygen species biosynthetic process]], in Lung, Pulmonary Alveoli, Cell Line (PMID 35707280)
- Paraquat results in increased positive regulation of reactive oxygen species biosynthetic process, in Cells (PMID 25947082)
- Paraquat results in increased positive regulation of reactive oxygen species biosynthetic process, in Lung (PMID 28474156, 33015978)
- Paraquat results in increased positive regulation of reactive oxygen species biosynthetic process, in Alveolar Epithelial Cells, Cell Line (PMID 30403199)
- Paraquat results in increased positive regulation of reactive oxygen species biosynthetic process, in Leydig Cells, Cells, Cultured (PMID 31128353)
- Paraquat results in increased positive regulation of reactive oxygen species biosynthetic process, in Lung, Pulmonary Alveoli, Cell Line (PMID 35707280)
- pyrazolanthrone inhibits the reaction [Paraquat results in increased positive regulation of reactive oxygen species biosynthetic process], in Lung (PMID 28474156)
- Thalidomide inhibits the reaction [Paraquat results in increased positive regulation of reactive oxygen species biosynthetic process], in Lung, Alveolar Epithelial Cells, Cell Line (PMID 33015978)
- U 74389F inhibits the reaction [Paraquat results in increased positive regulation of reactive oxygen species biosynthetic process], in Cells (PMID 25947082)
- Cyclosporine inhibits the reaction [Paraquat results in increased positive regulation of release of cytochrome c from mitochondria], in Cells (PMID 25947082)
- Dibucaine inhibits the reaction [Paraquat results in increased positive regulation of release of cytochrome c from mitochondria], in Cells (PMID 25947082)
- diphenyleneiodonium inhibits the reaction [Paraquat results in increased positive regulation of release of cytochrome c from mitochondria], in Cells (PMID 25947082)
- Paraquat results in increased positive regulation of release of cytochrome c from mitochondria, in Cells (PMID 25947082)
- Cyclosporine inhibits the reaction [Paraquat results in increased positive regulation of superoxide anion generation], in Cells, Mitochondria (PMID 25947082)
- Dibucaine inhibits the reaction [Paraquat results in increased positive regulation of superoxide anion generation], in Cells, Mitochondria (PMID 25947082)
- diphenyleneiodonium inhibits the reaction [Paraquat results in increased positive regulation of superoxide anion generation], in Cells, Mitochondria (PMID 25947082)
- MFN2 protein inhibits the reaction [Paraquat results in increased positive regulation of superoxide anion generation], in Cerebral Cortex, Neurons, Cells, Cultured, Mitochondria (PMID 28215578)
- Paraquat results in increased positive regulation of superoxide anion generation, in Cells, Mitochondria (PMID 25947082)
- Paraquat results in increased positive regulation of superoxide anion generation, in Cerebral Cortex, Neurons, Cells, Cultured, Mitochondria (PMID 28215578)
- U 74389F inhibits the reaction [Paraquat results in increased positive regulation of superoxide anion generation], in Cells, Mitochondria (PMID 25947082)
- Methylene Blue inhibits the reaction [Paraquat results in decreased positive regulation of superoxide dismutase activity], in Liver (PMID 25943564)
- Paraquat results in decreased positive regulation of superoxide dismutase activity, in Liver (PMID 25943564)
- Paraquat results in increased positive regulation of T cell migration, in Kidney (PMID 32734364)
- NFE2L2 mRNA promotes the reaction [Paraquat results in increased positive regulation of transcription from RNA polymerase II promoter in response to oxidative stress], in PC12 Cells (PMID 26598004)
- Paraquat results in increased positive regulation of transcription from RNA polymerase II promoter in response to oxidative stress, in PC12 Cells (PMID 26598004)
- Docosahexaenoic Acids inhibits the reaction [Paraquat affects positive regulation of transforming growth factor beta1 production], in Lung (PMID 23590892)
- Paraquat affects positive regulation of transforming growth factor beta1 production, in Lung (PMID 23590892)
- Estradiol inhibits the reaction [[Paraquat affects prostaglandin metabolic process] which results in increased abundance of Dinoprostone], in Hippocampus, Neurons, Cells, Cultured (PMID 32738378)
- MF63 compound inhibits the reaction [[Paraquat affects prostaglandin metabolic process] which results in increased abundance of Dinoprostone], in Hippocampus, Neurons, Cells, Cultured (PMID 32738378)
- N-(2-cyclohexyloxy-4-nitrophenyl)methanesulfonamide inhibits the reaction [[Paraquat affects prostaglandin metabolic process] which results in increased abundance of Dinoprostone], in Hippocampus, Neurons, Cells, Cultured (PMID 32738378)
- Paraquat affects prostaglandin metabolic process, in Hippocampus, Neurons, Cells, Cultured (PMID 32738378)
- [Paraquat affects prostaglandin metabolic process] which results in increased abundance of Dinoprostone, in Hippocampus, Neurons, Cells, Cultured (PMID 32738378)
- Paraquat affects protein catabolic process, in Liver, Epithelial Cells, Cell Line (PMID 7836468)
- Paraquat affects protein import into nucleus, in Neostriatum (PMID 32060784)
- [Paraquat affects protein import into nucleus] which results in increased import of RELA protein, in Neostriatum (PMID 32060784)
- Paraquat promotes the reaction [[Zinc affects protein import into nucleus] which results in increased import of RELA protein], in Neostriatum (PMID 32060784)
- Paraquat results in increased protein import into nucleus, in Liver, Cell Nucleus (PMID 32064027)
- [Paraquat results in increased protein import into nucleus] which results in increased import of NFE2L2 protein, in Liver, Cell Nucleus (PMID 32064027)
- [sodium bisulfide results in increased abundance of Hydrogen Sulfide] promotes the reaction [[Paraquat results in increased protein import into nucleus] which results in increased import of NFE2L2 protein], in Liver, Cell Nucleus (PMID 32064027)
- Zinc promotes the reaction [[Paraquat affects protein import into nucleus] which results in increased import of RELA protein], in Neostriatum (PMID 32060784)
- Genistein inhibits the reaction [Paraquat results in increased protein modification process], in Liver (PMID 34214573)
- Genistein inhibits the reaction [[Paraquat results in increased protein modification process] promotes the reaction [4-hydroxy-2-nonenal binds to Amino Acids]], in Liver (PMID 34214573)
- Paraquat promotes the reaction [[Zinc results in increased protein modification process] which results in increased abundance of 4-hydroxy-2-nonenal], in Neostriatum (PMID 32060784)
- Paraquat results in increased protein modification process, in Liver (PMID 34214573)
- Paraquat results in increased protein modification process, in Neostriatum (PMID 32060784)
- [Paraquat results in increased protein modification process] promotes the reaction [4-hydroxy-2-nonenal binds to Amino Acids], in Liver (PMID 34214573)
- [Paraquat results in increased protein modification process] which results in increased abundance of 4-hydroxy-2-nonenal, in Neostriatum (PMID 32060784)
- Zinc promotes the reaction [[Paraquat results in increased protein modification process] which results in increased abundance of 4-hydroxy-2-nonenal], in Neostriatum (PMID 32060784)
- [BDNF protein co-treated with MF63 compound co-treated with Estradiol] inhibits the reaction [Paraquat results in increased protein oxidation], in Hippocampus, Neurons, Cells, Cultured (PMID 32738378)
- [BDNF protein co-treated with MF63 compound] promotes the reaction [Estradiol inhibits the reaction [Paraquat results in increased protein oxidation]], in Hippocampus, Neurons, Cells, Cultured (PMID 32738378)
- BDNF protein inhibits the reaction [Paraquat results in increased protein oxidation], in Hippocampus, Neurons, Cells, Cultured (PMID 32738378)
- Estradiol inhibits the reaction [Paraquat results in increased protein oxidation], in Hippocampus, Neurons, Cells, Cultured (PMID 31715309, 32738378)
- MF63 compound inhibits the reaction [Paraquat results in increased protein oxidation], in Hippocampus, Neurons, Cells, Cultured (PMID 32738378)
- Paraquat results in increased protein oxidation, in Lung (PMID 28921394, 30036685)
- Paraquat results in increased protein oxidation, in Hippocampus, Neurons, Cells, Cultured (PMID 31715309, 32738378)
- pirfenidone inhibits the reaction [Paraquat results in increased protein oxidation], in Lung (PMID 28921394)
- Prednisolone promotes the reaction [pirfenidone inhibits the reaction [Paraquat results in increased protein oxidation]], in Lung (PMID 28921394)
- TRAM 34 inhibits the reaction [Paraquat results in increased protein oxidation], in Lung (PMID 30036685)
- Paraquat results in decreased protein sulfhydration, in Hepatocytes (PMID 32064027)
- [Paraquat results in decreased protein sulfhydration] which affects the metabolism of KEAP1 protein, in Hepatocytes (PMID 32064027)
- [Paraquat results in decreased protein sulfhydration] which affects the metabolism of SIRT3 protein, in Liver (PMID 32064027)
- [sodium sulfide results in increased abundance of Hydrogen Sulfide] inhibits the reaction [[Paraquat results in decreased protein sulfhydration] which affects the metabolism of KEAP1 protein], in Hepatocytes (PMID 32064027)
- [sodium sulfide results in increased abundance of Hydrogen Sulfide] inhibits the reaction [[Paraquat results in decreased protein sulfhydration] which affects the metabolism of SIRT3 protein], in Hepatocytes (PMID 32064027)
- Acetylcysteine inhibits the reaction [[Maneb co-treated with Paraquat] results in increased reactive oxygen species biosynthetic process], in Embryo, Mammalian, Neural Stem Cells, Cells, Cultured (PMID 29859004)
- Acetylcysteine inhibits the reaction [Paraquat results in increased reactive oxygen species biosynthetic process], in Embryo, Mammalian, Neural Stem Cells, Cells, Cultured (PMID 29859004)
- Aspirin inhibits the reaction [[Paraquat affects reactive oxygen species biosynthetic process] which results in increased abundance of Reactive Oxygen Species], in Lung, Mitochondria (PMID 31348582)
- [Maneb co-treated with Paraquat] results in increased reactive oxygen species biosynthetic process, in Embryo, Mammalian, Neural Stem Cells, Cells, Cultured (PMID 29859004)
- Paraquat affects reactive oxygen species biosynthetic process, in Lung, Mitochondria (PMID 31348582)
- [Paraquat affects reactive oxygen species biosynthetic process] which results in increased abundance of Reactive Oxygen Species, in Lung, Mitochondria (PMID 31348582)
- Paraquat results in increased reactive oxygen species biosynthetic process, in Embryo, Mammalian, Neural Stem Cells, Cells, Cultured (PMID 29859004)
- Acetylcysteine inhibits the reaction [Paraquat promotes the reaction [Zinc Sulfate results in increased reactive oxygen species metabolic process]], in Neutrophils (PMID 25724285)
- Acetylcysteine inhibits the reaction [Paraquat results in increased reactive oxygen species metabolic process], in Neutrophils (PMID 25724285)
- Acetylcysteine inhibits the reaction [Zinc Sulfate promotes the reaction [Paraquat results in increased reactive oxygen species metabolic process]], in Neutrophils (PMID 25724285)
- Acetylcysteine promotes the reaction [EUK-134 inhibits the reaction [Paraquat promotes the reaction [Zinc Sulfate results in increased reactive oxygen species metabolic process]]], in Neutrophils (PMID 25724285)
- Acetylcysteine promotes the reaction [EUK-134 inhibits the reaction [Paraquat results in increased reactive oxygen species metabolic process]], in Neutrophils (PMID 25724285)
- Acetylcysteine promotes the reaction [EUK-134 inhibits the reaction [Zinc Sulfate promotes the reaction [Paraquat results in increased reactive oxygen species metabolic process]]], in Neutrophils (PMID 25724285)
- EUK-134 inhibits the reaction [Paraquat promotes the reaction [Zinc Sulfate results in increased reactive oxygen species metabolic process]], in Neutrophils (PMID 25724285)
- EUK-134 inhibits the reaction [Paraquat results in increased reactive oxygen species metabolic process], in Neutrophils (PMID 25724285)
- EUK-134 inhibits the reaction [Zinc Sulfate promotes the reaction [Paraquat results in increased reactive oxygen species metabolic process]], in Neutrophils (PMID 25724285)
- EUK-134 promotes the reaction [Acetylcysteine inhibits the reaction [Paraquat promotes the reaction [Zinc Sulfate results in increased reactive oxygen species metabolic process]]], in Neutrophils (PMID 25724285)
- EUK-134 promotes the reaction [Acetylcysteine inhibits the reaction [Paraquat results in increased reactive oxygen species metabolic process]], in Neutrophils (PMID 25724285)
- EUK-134 promotes the reaction [Acetylcysteine inhibits the reaction [Zinc Sulfate promotes the reaction [Paraquat results in increased reactive oxygen species metabolic process]]], in Neutrophils (PMID 25724285)
- Paraquat affects reactive oxygen species metabolic process, in Leydig Cells, Cells, Cultured, Intracellular Space (PMID 31610511)
- Paraquat affects reactive oxygen species metabolic process, in Lung (PMID 30025709)
- Paraquat affects reactive oxygen species metabolic process, in Liver (PMID 32064027)
- [Paraquat affects reactive oxygen species metabolic process] which results in increased abundance of Malondialdehyde, in Lung (PMID 30025709)
- [Paraquat affects reactive oxygen species metabolic process] which results in increased abundance of Reactive Oxygen Species, in Leydig Cells, Cells, Cultured, Intracellular Space (PMID 31610511)
- [Paraquat affects reactive oxygen species metabolic process] which results in increased abundance of Reactive Oxygen Species, in Liver (PMID 32064027)
- Paraquat promotes the reaction [Zinc Sulfate results in increased reactive oxygen species metabolic process], in Neutrophils (PMID 25724285)
- Paraquat results in increased reactive oxygen species metabolic process, in Mesencephalon, Cell Line (PMID 23827392)
- Paraquat results in increased reactive oxygen species metabolic process, in Neutrophils (PMID 25724285)
- Paraquat results in increased reactive oxygen species metabolic process, in Testis (PMID 39179512)
- [Paraquat results in increased reactive oxygen species metabolic process] which results in increased abundance of Reactive Oxygen Species, in Testis (PMID 39179512)
- PRKCD mutant form inhibits the reaction [Paraquat results in increased reactive oxygen species metabolic process], in Mesencephalon, Cell Line (PMID 23827392)
- procyanidin B2 inhibits the reaction [[Paraquat affects reactive oxygen species metabolic process] which results in increased abundance of Malondialdehyde], in Lung (PMID 30025709)
- rottlerin inhibits the reaction [Paraquat results in increased reactive oxygen species metabolic process], in Mesencephalon, Cell Line (PMID 23827392)
- [sodium bisulfide results in increased abundance of Hydrogen Sulfide] inhibits the reaction [[Paraquat affects reactive oxygen species metabolic process] which results in increased abundance of Reactive Oxygen Species], in Liver (PMID 32064027)
- Vitamin E inhibits the reaction [[Paraquat affects reactive oxygen species metabolic process] which results in increased abundance of Reactive Oxygen Species], in Leydig Cells, Cells, Cultured, Intracellular Space (PMID 31610511)
- Zinc Sulfate promotes the reaction [Paraquat results in increased reactive oxygen species metabolic process], in Neutrophils (PMID 25724285)
- Paraquat affects regulation of cell size, in Testis, Leydig Cells (PMID 31610511)
- Paraquat affects regulation of dopamine metabolic process, in Pars Compacta (PMID 25947082)
- [Paraquat affects regulation of dopamine metabolic process] which results in decreased abundance of Dopamine, in Pars Compacta (PMID 25947082)
- Paraquat affects regulation of microglial cell activation, in Nervous System, Cells, Cultured (PMID 28467894)
- betanin inhibits the reaction [Paraquat affects regulation of mitochondrial membrane permeability involved in apoptotic process], in Liver (PMID 24799198)
- Paraquat affects regulation of mitochondrial membrane permeability involved in apoptotic process, in Liver (PMID 24799198)
- Paraquat affects regulation of mitochondrial membrane potential, in Embryo, Mammalian, Hippocampus, Neurons, Cells, Cultured, Mitochondrial Membranes (PMID 31467635)
- Paraquat promotes the reaction [Zinc results in increased release of cytochrome c from mitochondria], in Neostriatum, Mitochondria (PMID 32060784)
- Paraquat results in increased release of cytochrome c from mitochondria, in Neostriatum, Mitochondria (PMID 32060784)
- Zinc promotes the reaction [Paraquat results in increased release of cytochrome c from mitochondria], in Neostriatum, Mitochondria (PMID 32060784)
- Angiotensin-Converting Enzyme Inhibitors inhibits the reaction [Paraquat results in increased response to oxidative stress], in Mitochondria, Liver (PMID 17107770)
- Paraquat results in increased response to oxidative stress, in Mitochondria, Liver (PMID 17107770)
- [Paraquat co-treated with Maneb] results in increased ribosome disassembly, in Hippocampus, Neurons, Ribosomes (PMID 33368748)
- Taurine inhibits the reaction [[Paraquat co-treated with Maneb] results in decreased ribosome disassembly], in Hippocampus, Neurons, Ribosomes (PMID 33368748)
- Paraquat results in decreased spermatogenesis, in Epididymis (PMID 31128353)
- Paraquat results in decreased spermatogenesis, in Epididymis, Spermatozoa (PMID 39179512)
- Paraquat results in decreased spermatogenesis, in Testis, Spermatocytes (PMID 39179512)
- Paraquat results in decreased spermatogenesis, in Testis, Spermatids (PMID 39179512)
- Paraquat results in decreased spermatogenesis, in Testis, Spermatogonia (PMID 39179512)
- Paraquat results in decreased sperm motility, in Spermatozoa (PMID 39179512)
- Aspirin inhibits the reaction [Paraquat results in decreased succinate dehydrogenase (ubiquinone) activity], in Lung, Mitochondria (PMID 31348582)
- Paraquat results in decreased succinate dehydrogenase (ubiquinone) activity, in Lung, Mitochondria (PMID 31348582)
- Acetylcysteine inhibits the reaction [Paraquat promotes the reaction [Zinc Sulfate results in increased superoxide dismutase activity]], in Neutrophils (PMID 25724285)
- Acetylcysteine inhibits the reaction [Paraquat results in increased superoxide dismutase activity], in Neutrophils (PMID 25724285)
- Acetylcysteine inhibits the reaction [Zinc Sulfate promotes the reaction [Paraquat results in increased superoxide dismutase activity]], in Neutrophils (PMID 25724285)
- Acetylcysteine promotes the reaction [EUK-134 inhibits the reaction [Paraquat promotes the reaction [Zinc Sulfate results in increased superoxide dismutase activity]]], in Neutrophils (PMID 25724285)
- Acetylcysteine promotes the reaction [EUK-134 inhibits the reaction [Paraquat results in increased superoxide dismutase activity]], in Neutrophils (PMID 25724285)
- Acetylcysteine promotes the reaction [EUK-134 inhibits the reaction [Zinc Sulfate promotes the reaction [Paraquat results in increased superoxide dismutase activity]]], in Neutrophils (PMID 25724285)
- Curcumin inhibits the reaction [Paraquat results in decreased superoxide dismutase activity], in Liver (PMID 25169090)
- EUK-134 inhibits the reaction [Paraquat promotes the reaction [Zinc Sulfate results in increased superoxide dismutase activity]], in Neutrophils (PMID 25724285)
- EUK-134 inhibits the reaction [Paraquat results in increased superoxide dismutase activity], in Neutrophils (PMID 25724285)
- EUK-134 inhibits the reaction [Zinc Sulfate promotes the reaction [Paraquat results in increased superoxide dismutase activity]], in Neutrophils (PMID 25724285)
- EUK-134 promotes the reaction [Acetylcysteine inhibits the reaction [Paraquat promotes the reaction [Zinc Sulfate results in increased superoxide dismutase activity]]], in Neutrophils (PMID 25724285)
- EUK-134 promotes the reaction [Acetylcysteine inhibits the reaction [Paraquat results in increased superoxide dismutase activity]], in Neutrophils (PMID 25724285)
- EUK-134 promotes the reaction [Acetylcysteine inhibits the reaction [Zinc Sulfate promotes the reaction [Paraquat results in increased superoxide dismutase activity]]], in Neutrophils (PMID 25724285)
- fasudil inhibits the reaction [Paraquat results in decreased superoxide dismutase activity], in Lung (PMID 30088170)
- MIR136 promotes the reaction [Paraquat results in decreased superoxide dismutase activity], in PC12 Cells (PMID 35236239)
- naringenin inhibits the reaction [Paraquat results in increased superoxide dismutase activity], in Corpus Striatum (PMID 34655599)
- Paraquat affects superoxide dismutase activity, in Lung (PMID 25215149)
- Paraquat promotes the reaction [Zinc results in increased superoxide dismutase activity], in Neostriatum (PMID 32060784)
- Paraquat promotes the reaction [Zinc Sulfate results in increased superoxide dismutase activity], in Neutrophils (PMID 25724285)
- Paraquat results in decreased superoxide dismutase activity, in Liver (PMID 25169090)
- Paraquat results in decreased superoxide dismutase activity, in Lung (PMID 28696894, 28921394, 30025709)
- Paraquat results in decreased superoxide dismutase activity, in Testis (PMID 39179512)
- Paraquat results in decreased superoxide dismutase activity, in PC12 Cells (PMID 35236239)
- Paraquat results in increased superoxide dismutase activity, in Neutrophils (PMID 25724285)
- Paraquat results in increased superoxide dismutase activity, in Hippocampus (PMID 34048864)
- Paraquat results in increased superoxide dismutase activity, in Corpus Striatum (PMID 34655599)
- Paraquat results in increased superoxide dismutase activity, in Neostriatum (PMID 32060784)
- pirfenidone inhibits the reaction [Paraquat results in decreased superoxide dismutase activity], in Lung (PMID 28696894, 28921394)
- [Prednisolone co-treated with pirfenidone] inhibits the reaction [Paraquat results in decreased superoxide dismutase activity], in Lung (PMID 28921394)
- procyanidin B2 inhibits the reaction [Paraquat results in decreased superoxide dismutase activity], in Lung (PMID 30025709)
- Resveratrol inhibits the reaction [MIR136 promotes the reaction [Paraquat results in decreased superoxide dismutase activity]], in PC12 Cells (PMID 35236239)
- Thioctic Acid affects the reaction [Paraquat affects superoxide dismutase activity], in Lung (PMID 25215149)
- Zinc promotes the reaction [Paraquat results in increased superoxide dismutase activity], in Neostriatum (PMID 32060784)
- Zinc Sulfate promotes the reaction [Paraquat results in increased superoxide dismutase activity], in Neutrophils (PMID 25724285)
- [Paraquat co-treated with Maneb] results in decreased synapse organization, in Hippocampus, Neurons, Synapses (PMID 33368748)
- Taurine inhibits the reaction [[Paraquat co-treated with Maneb] results in decreased synapse organization], in Hippocampus, Neurons, Synapses (PMID 33368748)
- Paraquat affects testosterone biosynthetic process, in Serum (PMID 31610511)
- Paraquat affects testosterone biosynthetic process, in Plasma (PMID 39179512)
- [Paraquat affects testosterone biosynthetic process] which results in decreased abundance of Testosterone, in Serum (PMID 31610511)
- [Paraquat affects testosterone biosynthetic process] which results in decreased abundance of Testosterone, in Plasma (PMID 39179512)
- Paraquat results in decreased testosterone secretion, in Leydig Cells, Cells, Cultured (PMID 31610511)
- Vitamin E inhibits the reaction [Paraquat results in decreased testosterone secretion], in Leydig Cells, Cells, Cultured (PMID 31610511)
- Paraquat results in decreased tissue regeneration, in Testis (PMID 31128353)
- Paraquat results in increased wound healing, spreading of cells, in Pulmonary Alveoli, Epithelial Cells, Cell Line (PMID 25873302)
